Published model T_Maritima: Oxidative Phosphorylation
Organism: Thermotoga maritima MSB8
1 reaction and 2 genes.
The model file names no subsystems; reactions are grouped by the subsystem or pathway that their identifiers have in BiGG, VMH, KEGG or MetaCyc, so a group may be only a fragment of its pathway.

1. thioredoxin reductase (NADPH), EC 1.6.4.5, 1.8.1.9
   H+ + Nicotinamide adenine dinucleotide phosphate - reduced + Oxidized thioredoxin => Nicotinamide adenine dinucleotide phosphate + Reduced thioredoxin  (cytoplasm)
   Genes: TM_0134 or TM_0869

Genes: TM_0134, TM_0869